MNXR183440: long-chain-aldehyde,FMNH2:oxygen oxidoreductase (1-hydroxylating, luminescing)

Reaction: FMNH2 (MNXM1107623) + Long-chain aldehyde (MNXM726975) + O2 (MNXM735438) = FMN (MNXM1364147) + hn (MNXM162292) + Higher fatty acid (MNXM726859) + H2O (WATER)
Not balanced or not checked.
Compounds:
- FMNH2 (MNXM1107623; chebi:57618), C17H21N4O9P, charge -2, SMILES CC1=C(C)C=C2C(=C1)NC1=C(NC(=O)NC1=O)N2C[C@H](O)[C@H](O)[C@H](O)COP(=O)([O-])[O-]
- Long-chain aldehyde (MNXM726975; seedM:cpd11709), C3H5O*, charge 0, SMILES [*]CCC=O
- O2 (MNXM735438; chebi:15379), O2, charge 0, SMILES O=O
- FMN (MNXM1364147; chebi:17621), C17H21N4O9P, charge 0, SMILES CC1=C(C)C=C2C(=C1)N=C1C(=O)NC(=O)N=C1N2C[C@H](O)[C@H](O)[C@H](O)COP(=O)(O)O
- hn (MNXM162292; keggC:C00205)
- Higher fatty acid (MNXM726859; seedM:cpd00487), C3H5O2*, charge 0, SMILES [*]CCC(=O)O
- H2O (WATER; mnx:WATER), H2O, charge 0, SMILES [H]O[H]

The same reaction in each source database:
- ModelSEED rxn40320 (long-chain-aldehyde,FMNH2:oxygen oxidoreductase (1-hydroxylating, luminescing)): O2 + FMNH2 + Long-chain aldehyde = H2O + FMN + H+ + Higher fatty acid + hn
